Drug group: Ulimorelin
KEGG drug group DG01338

Members
- D09981  Ulimorelin (USAN/INN)
- D09982  Ulimorelin hydrochloride (USAN)
